Organism: Ligilactobacillus salivarius (strain UCC118) (Lactobacillus salivarius)

Sub-pathway: malonyl-CoA from acetyl-CoA
Step 1 of 1: Acetyl-coenzyme A carboxylase carboxyl transferase subunit beta, gene accD (LSL_0459), UniProt Q1WUR6, EC 2.1.3.15
  N(6)-carboxybiotinyl-L-lysyl-[protein] + acetyl-CoA = N(6)-biotinyl-L-lysyl-[protein] + malonyl-CoA [RHEA:54728]
  Cofactors: Zn(2+)
  Location: Cytoplasm
  Evidence for the pathway: by sequence model

Pathway: malonyl-CoA biosynthesis (lipid metabolism) in Ligilactobacillus salivarius (strain UCC118) (Lactobacillus salivarius).
